PAF1 (PAF1 component of Paf1/RNA polymerase II complex)
Homo sapiens, CollecTRI2

Regulator class: candidate transcription cofactor
Content: signed links from curated resources and from text mining of abstracts (ExTRI2); counts in brackets are statements of an increase or a decrease

Activated targets (22):
- FOXA2 (forkhead box A2): ExTRI2; PMID 32781084
- PLAT (plasminogen activator, tissue type): ExTRI2; PMID 32781084
- SOX2 (SRY-box transcription factor 2): ExTRI2 (2 up, 0 down); PMID 19821493
- FLOT2 (flotillin 2): ExTRI2 (3 up, 0 down); PMID 32781084, 37754347
- NANOG (Nanog homeobox): ExTRI2 (3 up, 0 down); PMID 32781084, 19821493, 21406692
- DDR1 (discoidin domain receptor tyrosine kinase 1): ExTRI2; PMID 32781084
- SHH (sonic hedgehog signaling molecule): ExTRI2 (2 up, 0 down); PMID 19821493
- PPARG (peroxisome proliferator activated receptor gamma): ExTRI2; PMID 27338418
- POU5F1 (POU class 5 homeobox 1): ExTRI2 (2 up, 0 down); PMID 19821493, 19345177, 21406692
- LIPG (lipase G, endothelial type): ExTRI2; PMID 24947474
- FOXP1 (forkhead box P1): ExTRI2; PMID 32781084
- ERBB2 (erb-b2 receptor tyrosine kinase 2): ExTRI2; PMID 32781084
- CTNNB1 (catenin beta 1): ExTRI2; PMID 32781084
- PECAM1 (platelet and endothelial cell adhesion molecule 1): ExTRI2; PMID 32781084
- EPCAM (epithelial cell adhesion molecule): ExTRI2; PMID 32781084
- ALDH1A1 (aldehyde dehydrogenase 1 family member A1): ExTRI2; PMID 32781084
- LIF (LIF interleukin 6 family cytokine): ExTRI2; PMID 32781084
- ALDH1A3 (aldehyde dehydrogenase 1 family member A3): ExTRI2; PMID 32781084
- MUC1 (mucin 1, cell surface associated): ExTRI2; PMID 32781084
- SOX9 (SRY-box transcription factor 9): ExTRI2 (3 up, 0 down); PMID 36180487, 32781084
- NOTCH3 (notch receptor 3): ExTRI2; PMID 32781084
- ABCC5 (ATP binding cassette subfamily C member 5): ExTRI2; PMID 32781084

Repressed targets (10):
- CA2 (carbonic anhydrase 2): ExTRI2; PMID 24947474
- CCND1 (cyclin D1): ExTRI2; PMID 24257751
- FGF8 (fibroblast growth factor 8): ExTRI2 (0 up, 2 down); PMID 19821493
- GATA4 (GATA binding protein 4): ExTRI2 (0 up, 2 down); PMID 19821493
- GATA6 (GATA binding protein 6): ExTRI2 (0 up, 2 down); PMID 19821493
- HOXA9 (homeobox A9): ExTRI2; PMID 29774127
- IER5 (immediate early response 5): ExTRI2 (0 up, 4 down); PMID 32471508
- KRT19 (keratin 19): ExTRI2; PMID 24947474
- MEIS1 (Meis homeobox 1): ExTRI2; PMID 29774127
- MYC (MYC proto-oncogene, bHLH transcription factor): ExTRI2; PMID 18987311, 24257751

Targets with no sign in the literature, given a positive sign by the database's default rules (5):
- IL17A (interleukin 17A): ExTRI2; PMID 24420920
- SP6 (Sp6 transcription factor): ExTRI2; PMID 3805120
- CTR9 (CTR9 component of Paf1/RNA polymerase II complex): ExTRI2; PMID 35717577
- SUPT5H (SPT5 homolog, DSIF elongation factor subunit): ExTRI2; PMID 35363521
- SLC6A3 (solute carrier family 6 member 3): ExTRI2; PMID 26048990
